# fadR

Organism: Escherichia coli K-12 MG1655
Source: RegulonDB 14.5
Location: 1234938-1235657, forward strand
Promoter sequences: the transcription start is the capital letter

Genes in order:
1. fadR (b1187): DNA-binding transcriptional dual regulator FadR

Transcription units:
- fadR, from promoter fadRp1 (sigma70), start -33 from fadR, sequence atccctttttcttctttttgtctgctatcagcgtagttagccctctggtatgatgagtccAactttgttttgctgtgttat; activated by FadR-an acyl-CoA; repressed by DksA-ppGpp; ends at a mapped terminator. Weak evidence, PMID 2843809.
- fadR, from promoter fadRp2, start -22 from fadR, sequence ttctttttgtctgctatcagcgtagttagccctctggtatgatgagtccaactttgttttGctgtgttatggaaatctcac; ends at a mapped terminator. Strong evidence, PMID 2843809.
